UDP-4-amino-4,6-dideoxy-N-acetyl-beta-L-altrosamine (cpd21200) in ModelSEED biochemistry

formula C17H27N4O15P2, charge -1, mass 590.0; SMILES CC(=O)N[C@H]1[C@@H](OP(=O)([O-])OP(=O)([O-])OC[C@H]2O[C@@H](n3ccc(=O)[nH]c3=O)[C@H](O)[C@@H]2O)O[C@@H](C)[C@H]([NH3+])[C@@H]1O; InChIKey FUUMLYWEEZBCQR-NAGKVERXSA-M

Synonyms: UDP-2-acetamido-4-amino-2,4,6-trideoxy-beta-L-altrose; UDP-4-amino-4,6-dideoxy-L-N-acetyl-beta-L-altrosamine; UDP-4-amino-4,6-dideoxy-beta-L-AltNAc; UDP-4-amino-4,6-dideoxy-beta-N-acetyl-L-altropyranose-

KEGG C19961; MetaCyc CPD-10751; ChEBI 63389

Consumed in:
- 2-Oxoglutarate + UDP-4-amino-4,6-dideoxy-N-acetyl-beta-L-altrosamine <=> L-Glutamate + UDP-2-acetamido-2,6-dideoxy-beta-L-arabino-hexos-4-ulose (rxn16666, EC 2.6.1.92)
- Acetyl-CoA + UDP-4-amino-4,6-dideoxy-N-acetyl-beta-L-altrosamine <=> CoA + H+ + UDP-2,4-bis(acetamido)-2,4,6-trideoxy-beta-L-altropyranose (rxn16683, EC 2.3.1.-, 2.3.1.202)
- Acetyl-CoA + UDP-4-amino-4,6-dideoxy-N-acetyl-beta-L-altrosamine <=> CoA + H+ + UDP-2,4-bis(acetylamino)-2,4,6-trideoxy-beta-L-altropyranose (rxn20797, EC 2.3.1.202)
- ATP + 2-Oxoglutarate + UDP-4-amino-4,6-dideoxy-N-acetyl-beta-L-altrosamine <=> ADP + Phosphate + H+ + UDP-solosamine (rxn44257)